Reaction: 4-hydroxy-L-threonine (MNXM1802) = glycine (MNXM29) + glycolaldehyde (MNXM734590)
Mass and charge balanced.

The same reaction in each source database:
- BiGG: Glycolaldehyde + Glycine = 4-Hydroxy-L-threonine
- MetaCyc: 4-hydroxy-L-threonine <=> glycine + glycolaldehyde
- Rhea: 4-hydroxy-L-threonine = glycolaldehyde + glycine
- ModelSEED: 4-Hydroxy-L-threonine = Glycine + Glycolaldehyde

Names: 4-hydroxy-L-threonine aldolase; RXN0-6563.c; low-specificity L-threonine aldolase
EC numbers: 4.1.2.-; 4.1.2.48 (low-specificity L-threonine aldolase)
Source identifiers: BiGG 4HTHRA, MetaCyc RXN0-6563, Rhea 28779, ModelSEED rxn26435
MetaNetX MNXR123321
